Reaction: PMF [side 1] + Co(2+) [side 2] = PMF [side 2] + Co(2+) [side 1]
Mass and charge balanced. Transport between compartments.

The same reaction in each source database:
- BiGG: H+ [cytosol] + Co2+ [periplasm] = Co2+ [cytosol] + H+ [periplasm]
- MetaCyc: Co2+ [inside] + H+ [outside] => Co2+ [outside] + H+ [inside]
- ModelSEED: H+ [outside] + Co2+ [inside] = H+ [inside] + Co2+ [outside]

Names: Cobalt (Co+2) transport out via proton antiport (periplasm); Co2+:proton antiport; cobalt (Co+2) transport out via proton antiport (periplasm); COBALT2t3pp; cobalt (Co+2) transport out via proton antiport; cobalt transp or t out via proton antip or ter; cobalt transport out via proton antiporter; TRANS-RXNBWI-115525.ce.maizeexp.CO+2_CO+2

Source identifiers: BiGG COBALT2t3pp, MetaCyc TRANS-RXN-1539, ModelSEED rxn08240, ModelSEED rxn13681
MetaNetX MNXR96820
